Dcx (MGI:MGI:1277171)
Organism: Mus musculus
Type: Gene Ontology causal activity model

Annotated activities:
- Dcx acts causally upstream of or within layer formation in cerebral cortex (occurs in hippocampus region) [mutant phenotype: PMID 19342486]
- Dcx acts causally upstream of or within neuron migration (occurs in cerebral cortex) [genetic interaction: PMID 21689730]
- Dcx acts causally upstream of or within dendrite morphogenesis (occurs in CNS neuron (sensu Vertebrata); occurs in neocortex) [genetic interaction: PMID 21689730]
- Dcx acts causally upstream of or within hippocampus development (occurs in hippocampus CA3) [mutant phenotype: PMID 19342486]
- Dcx acts causally upstream of or within neuron migration (occurs in cortical layer V) [genetic interaction: PMID 16387639]
- Dcx acts causally upstream of or within neuron migration (occurs in cortical layer VI) [genetic interaction: PMID 16387639]
- Dcx acts causally upstream of or within hippocampus development (occurs in hippocampus CA1) [genetic interaction: PMID 19342486]
- Dcx acts causally upstream of or within neuron migration [genetic interaction: PMID 16387638]
- Dcx acts causally upstream of or within dendrite morphogenesis [genetic interaction: PMID 16387638]
- Dcx acts causally upstream of or within axon extension [genetic interaction: PMID 16387638]
- Dcx acts causally upstream of or within brain development [genetic interaction: PMID 16387638]
- Dcx acts causally upstream of or within pyramidal neuron development (occurs in hippocampus region) [genetic interaction: PMID 19342486]
- Dcx acts causally upstream of or within central nervous system projection neuron axonogenesis [genetic interaction: PMID 16387638]
- Dcx acts causally upstream of or within neuron migration (occurs in cortical layer III) [genetic interaction: PMID 16387639]
- Dcx acts causally upstream of or within neuron migration (occurs in cortical layer II) [genetic interaction: PMID 16387639]
- Dcx has protein binding; input Ppp1r9b [physical interaction: PMID 14550532]
Other statements:
- Dcx (located in cytoplasm (part of neuroblast (sensu Vertebrata))) [direct assay: PMID 25209608]
- Dcx (located in cytoplasm) [direct assay: PMID 23447615]
- Dcx (located in neuron projection) [direct assay: PMID 23861879]